Gabra5: innate immunity interactions
Curated in InnateDB. Organism: Mus musculus.

- Gabra5 physically interacts with Stat3 (physical interaction; Gabra5 dna). chromatin immunoprecipitation assays, fibroblast, embryonic fibroblast cell line, PMID 18065416